MNXR196924: reaction in the MetaNetX namespace

Reaction: L-histidine + riboflavin + Acceptor = 8alpha-(N(3)-histidyl)riboflavin + a reduced two electron carrier
Not balanced or not checked.
Compounds:
- L-histidine (MNXM1107769; chebi:57595), C6H9N3O2, charge 0, SMILES [NH3+][C@@H](CC1=CNC=N1)C(=O)[O-]
- riboflavin (MNXM270; chebi:57986), C17H19N4O6, charge -1, SMILES CC1=C(C)C=C2C(=C1)N=C1C(=O)[N-]C(=O)N=C1N2C[C@H](O)[C@H](O)[C@H](O)CO
- Acceptor (MNXM8975; keggC:C00028)
- 8alpha-(N(3)-histidyl)riboflavin (MNXM1369352; seedM:cpd25386), C23H27N7O8, charge 0, SMILES CC1=CC2=C(C=C1CN1C=NC(C[C@H]([NH3+])C(=O)[O-])=C1)N(C[C@H](O)[C@H](O)[C@H](O)CO)C1=NC(=O)NC(=O)C1=N2
- a reduced two electron carrier (MNXM36; metacycM:Donor-H2), H4*, charge 0, SMILES [H][*]([H])([H])[H]

The same reaction in each source database:
- ModelSEED rxn41713: L-Histidine + Riboflavin + Acceptor = 8alpha-(N(3)-histidyl)riboflavin + Donor-H2
